Coelenteramides (cpd36911) in ModelSEED biochemistry

formula C19H14N3OR3, charge 0; SMILES *Cc1nc(-c2ccc(*)cc2)cnc1NC(=O)Cc1ccc(*)cc1

Synonyms: a coelenteramide

MetaCyc Coelenteramides

Formed in:
- BFP <=> 3 Ca2+ + Apoaequorins + Coelenteramides (rxn42823)
- H+ + GFP + CPD-20235 <=> Coelenteramides (rxn47467)